# Difelikefalin
KEGG drug group DG02914

[Class]
  Neuropsychiatric agent
  DG01564  Opioid receptor agonist
  DG01562  kappa-Opioid receptor agonist

[Members]
  D11111  Difelikefalin (USAN/INN)
  D10890  Difelikefalin acetate (JAN)  <JP/US>

[Comment]
  ATC code: V03AX04
